Organism: Homo sapiens

Components:
1. POMT2 (Protein O-mannosyl-transferase 2, UniProt Q9UKY4)
2. POMT1 (Protein O-mannosyl-transferase 1, UniProt Q9Y6A1)

EC: 2.4.1.109
Rhea reactions: RHEA:17377, RHEA:53396
Reactome: R-HSA-5615634
Evidence: physical interaction evidence used in manual assertion (ECO:0000353); intact:EBI-34593583
References: PMID 16698797

Complex: POMT1-POMT2 O-mannosyltransferase complex
Complex Portal accession: CPX-2659

Catalyzes the addition of an O-linked mannose to the hydroxyl group of serines or threonines of proteins such as the transmembrane protein dystroglycan.(Q14118).

Gene Ontology: dolichyl-phosphate-mannose-protein mannosyltransferase activity (GO:0004169); dolichyl-phosphate-mannose-protein mannosyltransferase complex (GO:0031502); protein O-linked mannosylation (GO:0035269)